Text mining of the figure suggests these Homo sapiens genes: TLR4, MYD88, MLN, PLN, IL10

Caption: Comparison between the opposite effects of probiotics and early-life use of antibiotics in NOD mice. (A) T1D protective effects of probiotic bacteria in NOD mice: Lactobacillus johnsonii N6 enhances the expression of INFγ and indolesamine 2,3-dioxygenase enzyme (IDO) which in turn increase the production of claudin-1 tight junction protein that maintains the integrity of the gut epithelium. Lactobacillus casei has probiotic properties, lowering the number of the splenic CD8+ cytotoxic T cells and promoting the expression of the anti-inflammatory cytokines (IL2, IL10) leading to increased immune tolerance in the gut. VSL3# probiotic has immune-modulatory functions, enhancing the expression of IL-33 cytokine that is necessary to maintain immune-tolerance in the gut and mesenchymal lymph nodes (MLN). (B) Role of antibiotic mediated dysbiosis in enhancing autoimmunity and pancreatic β-cells destruction in NOD mice: dysbiosis mediated by the use of antibiotics enhances the growth of pathogenic bacteria which promotes the inflammatory response via the TLR pathway which influences the gut permeability leading to metabolic endotoxemia. Endotoxemia stimulates the autoreactive T cells in the pancreatic lymph nodes leading to insulitis and β cell destruction. The figure was created using BioRender.com and Science slides software.
Paper: Exploring the Triple Interaction between the Host Genome, the Epigenome, and the Gut Microbiome in Type 1 Diabetes. Duaa Ahmed Elhag, et al. Int J Mol Sci. 2021 Jan;22(1):125. PMC7795494, F2
Pathway figure: Comparison between the opposite effects of probiotics and early-life use of antibiotics in NOD mice
